# Langerhans cells
Organism: Homo sapiens
Source: PanglaoDB, cell type

Members (27):
ACHE, AHR, CCR6, CD1A, CD207, CD80, CLDN1, DEFB103B, EHF, EPCAM, FCGR1A, FCGR2A, GPNMB, HLA-DMA, HLA-DMB, HLA-DQA1, HLA-DQA2, HLA-DQB1, HLA-DQB2, HLA-DRA, HLA-DRB1, HLA-DRB5, PRKCB, PTPRC, TLR2, TLR4, TLR9